Organism: Salmonella newport (strain SL254)

Member: GTP 3',8-cyclase, gene moaA (SNSL254_A0865), UniProt B4SZK4, EC 4.1.99.22
  GTP + AH2 + S-adenosyl-L-methionine = (8S)-3',8-cyclo-7,8-dihydroguanosine 5'-triphosphate + 5'-deoxyadenosine + L-methionine + A + H(+) [RHEA:49576]
  Cofactors: [4Fe-4S] cluster
  Evidence for the pathway: by sequence model
Member: Cyclic pyranopterin monophosphate synthase, gene moaC (SNSL254_A0867), UniProt B4SZK6, EC 4.6.1.17
  (8S)-3',8-cyclo-7,8-dihydroguanosine 5'-triphosphate = cyclic pyranopterin phosphate + diphosphate [RHEA:49580]
  Function: Catalyzes the conversion of (8S)-3',8-cyclo-7,8-dihydroguanosine 5'-triphosphate to cyclic pyranopterin monophosphate (cPMP).
  Evidence for the pathway: by sequence model

Pathway: molybdopterin biosynthesis (cofactor biosynthesis) in Salmonella newport (strain SL254).
